Pathway: L-valine biosynthesis
Organism: Staphylococcus aureus (strain USA300 / TCH1516)

Class: Amino-acid biosynthesis

Sub-pathway: L-valine from pyruvate
Step 2 of 4: Ketol-acid reductoisomerase (NADP(+)), gene ilvC (USA300HOU_2051), UniProt A8Z4V9, EC 1.1.1.86
  (2R)-2,3-dihydroxy-3-methylbutanoate + NADP(+) = (2S)-2-acetolactate + NADPH + H(+) [RHEA:22068]
  (2R,3R)-2,3-dihydroxy-3-methylpentanoate + NADP(+) = (S)-2-ethyl-2-hydroxy-3-oxobutanoate + NADPH + H(+) [RHEA:13493]
  Cofactors: Mg(2+)
  Function: Involved in the biosynthesis of branched-chain amino acids (BCAA). Catalyzes an alkyl-migration followed by a ketol-acid reduction of (S)-2-acetolactate (S2AL) to yield (R)-2,3-dihydroxy-isovalerate. In the isomerase reaction, S2AL is rearranged via a Mg-dependent methyl migration to produce 3-hydroxy-3-methyl-2-ketobutyrate (HMKB). In the reductase reaction, this 2-ketoacid undergoes a metal-dependent reduction by NADPH to yield (R)-2,3-dihydroxy-isovalerate.
  Evidence for the pathway: by sequence model
Step 3 of 4: Dihydroxy-acid dehydratase, gene ilvD (USA300HOU_2048), UniProt A8Z4V6, EC 4.2.1.9
  (2R)-2,3-dihydroxy-3-methylbutanoate => 3-methyl-2-oxobutanoate + H2O [RHEA:24809]
  (2R,3R)-2,3-dihydroxy-3-methylpentanoate => (S)-3-methyl-2-oxopentanoate + H2O [RHEA:27694]
  Cofactors: [2Fe-2S] cluster, Mg(2+)
  Function: Functions in the biosynthesis of branched-chain amino acids. Catalyzes the dehydration of (2R,3R)-2,3-dihydroxy-3-methylpentanoate (2,3-dihydroxy-3-methylvalerate) into 2-oxo-3-methylpentanoate (2-oxo-3-methylvalerate) and of (2R)-2,3-dihydroxy-3-methylbutanoate (2,3-dihydroxyisovalerate) into 2-oxo-3-methylbutanoate (2-oxoisovalerate), the penultimate precursor to L-isoleucine and L-valine, respectively.
  Evidence for the pathway: by sequence model
